Text mining of the figure suggests these Homo sapiens genes: MTOR, ELF3, POLI, EIF4B, ELF2, EEF2K, PDCD4, MAF1, LARP1

Caption: Mechanism of tissue regeneration by mRNA translational control. mRNA translation is controlled mainly by two key signaling pathways: mTOR and ISR. Activation of mTOR pathway and inhibition of ISR engender proregenerative processes at early stages of regeneration through the induction of protein synthesis and ribosome biogenesis. The secretion of growth factors (e.g. IGFs, VEGF) and nutrients (e.g. amino acids [AAs]) released from cells at injury sites enhances mTORC1 activity and suppresses ISR to promote tissue repair. Small molecules with potential regenerative application highlighted in green boxes
Paper: mRNA translational control of regeneration. Mehdi Amiri, et al. Curr Opin Genet Dev. 2025 Aug;93(NA). PMC12228530, F1
Pathway figure: Tissue regeneration by mRNA translational control
